Pathway figure: Regulatory role of ubiquitin on RIP1 and RIP3-dependent cell death
Paper: Diverse ubiquitin linkages regulate RIP kinases-mediated inflammatory and cell death signaling. Axel Witt, et al. Cell Death Differ. 2017 Jul;24(7):1160-1171. PMC5520166, Figure 3
Candidate Homo sapiens genes, from OCR of the figure and alias matching: TNF, HAP1, CYLD, SHARPIN, TRADD, MLKL

Caption: The regulatory role of ubiquitin on RIP1 and RIP3-dependent cell death. Inhibition of transcription or translation can divert TNF-mediated signaling to the formation of an intracellular complex II consisting of TRADD, FADD and caspase-8 in a RIP1-independent apoptotic cell death. This cell death pathway can be promoted by A20 and CYLD that deubiquitinate complex I components and thereby support the switch to complex II. A TNF-induced RIP1-dependent apoptotic cell death occurs in IAP-depleted (by IAP antagonist or KO) or LUBAC-deficient conditions leading to the assembly complex II consisting of RIP1, FADD and caspase-8. Activation of RIP1-dependent cell death under caspase-8 inhibited or deficient conditions can lead to a necroptotic form of cell death that is mediated by RIP1 and RIP3 and results in the activation of MLKL. Recent studies showed various polyubiquitin chains on components of necrosome that are potentially needed for proper formation and function of necrosome
